RHEA:36867: (5Z,8Z,11Z,14Z)-eicosatetraenoyl-CoA + 2 Fe(II)-[cytochrome b5] + O2 + 2 H(+) = (5Z,8Z,11Z,14Z,17Z)-eicosapentaenoyl-CoA + 2 Fe(III)-[cytochrome b5] + 2 H2O

Left side:
- (5Z,8Z,11Z,14Z)-eicosatetraenoyl-CoA [arachidonoyl-CoA(4−)]: CHEBI:57368; formula C41H62N7O17P3S, charge -4; SMILES CCCCC/C=C\C/C=C\C/C=C\C/C=C\CCCC(=O)SCCNC(=O)CCNC(=O)[C@H](O)C(C)(C)COP(=O)([O-])OP(=O)([O-])OC[C@H]1O[C@@H](n2cnc3c(N)ncnc32)[C@H](O)[C@@H]1OP(=O)([O-])[O-]
- O2 [dioxygen]: CHEBI:15379; formula O2, charge 0; SMILES O=O
- 2 x Fe(II)-[cytochrome b5]: GENERIC:10438; reactive part Fe(2+) (CHEBI:29033)
- 2 x H(+) [hydron]: CHEBI:15378; formula H, charge 1; SMILES [H+]
Right side:
- (5Z,8Z,11Z,14Z,17Z)-eicosapentaenoyl-CoA [(5Z,8Z,11Z,14Z,17Z)-icosapentaenoyl-CoA(4−)]: CHEBI:73862; formula C41H60N7O17P3S, charge -4; SMILES CC/C=C\C/C=C\C/C=C\C/C=C\C/C=C\CCCC(=O)SCCNC(=O)CCNC(=O)[C@H](O)C(C)(C)COP(=O)([O-])OP(=O)([O-])OC[C@H]1O[C@@H](n2cnc3c(N)ncnc32)[C@H](O)[C@@H]1OP(=O)([O-])[O-]
- 2 x Fe(III)-[cytochrome b5]: GENERIC:10439; reactive part Fe(3+) (CHEBI:29034)
- 2 x H2O [water]: CHEBI:15377; formula H2O, charge 0; SMILES O
Reaction SMILES (left to right): CCCCC/C=C\C/C=C\C/C=C\C/C=C\CCCC(=O)SCCNC(=O)CCNC(=O)[C@H](O)C(C)(C)COP(=O)([O-])OP(=O)([O-])OC[C@H]1O[C@@H](N2C=NC3=C2N=CN=C3N)[C@H](O)[C@@H]1OP(=O)([O-])[O-].[Fe+2].[Fe+2].O=O.[H+].[H+]>>CC/C=C\C/C=C\C/C=C\C/C=C\C/C=C\CCCC(=O)SCCNC(=O)CCNC(=O)[C@H](O)C(C)(C)COP(=O)([O-])OP(=O)([O-])OC[C@H]1O[C@@H](N2C=NC3=C2N=CN=C3N)[C@H](O)[C@@H]1OP(=O)([O-])[O-].[Fe+3].[Fe+3].[H]O[H].[H]O[H]
Status: approved, chemically balanced.

Enzymes curated in Swiss-Prot (1 proteins, 1 organisms):
- Caenorhabditis elegans: fat-1, Omega-3 fatty acid desaturase fat-1 (Q9NEQ0; physiological direction left-to-right; experimental; PMID:11972048, PMID:22041902, PMID:24391980, PMID:9037020)

Literature: PMID:9037020, PMID:11972048
